Possible Homo sapiens genes, matched automatically to the figure's text: TRB, PDCD1LG2, TRG, CD274, TRA, PDCD1, TRD, PTPN6, PTPN11

Caption: PD-1/PD-L pathway and therapeutic targeting. PD-1 contains an extracellular domain, transmembrane region, and cytoplasmic tail with ITIM and ITSM. During T cell activation through TCR crosslinking with antigen presented by MHC, PD-L1, and PD-L2 expressed on cancer cells downregulate T cell activity by binding to PD-1, unless blocked by anti-PD-1/PD-L1/PD-L2. Red arrows indicate inhibitory signals, and green lines indicate stimulatory signals
Paper: PD-1/PD-L blockade in gastrointestinal cancers: lessons learned and the road toward precision immunotherapy. Junyu Long, et al. J Hematol Oncol. 2017;10:146. PMC5543600, F1
Pathway figure: PD-1/PD-L pathway and therapeutic targeting
